Reaction: cefdinir (MNXM45959) + H2O (WATER) = Substituted beta-amino acid (MNXM740674)
Not balanced or not checked.
Compounds:
- cefdinir (MNXM45959; chebi:3485), C14H13N5O5S2, charge 0, SMILES C=CC1=C(C(=O)O)N2C(=O)[C@@H](NC(=O)/C(=N\O)C3=CSC(N)=N3)[C@H]2SC1
- H2O (WATER; mnx:WATER), H2O, charge 0, SMILES [H]O[H]
- Substituted beta-amino acid (MNXM740674; sabiorkM:6865)

The same reaction in each source database:
- SABIO-RK: H2O + Cefdinir = Substituted beta-amino acid

Names: beta-lactamase
EC numbers: 3.5.2.6 (beta-lactamase)
Source identifiers: SABIO-RK 7265
MetaNetX MNXR133335
